Reaction: O2 + 2-Oxoglutarate + Gibberellin A20 <-> CO2 + Succinate + Gibberellin A29 (SABIO-RK)
Pathways: Diterpenoid biosynthesis
KEGG Reaction: R03809